Possible Homo sapiens genes, matched automatically to the figure's text: KEAP1, NQO1, HMOX1

Caption: Schematic representation of the p62- Keap1- Nrf2 pathway in ovarian cancer cells with the treatment of VK3. Our study provides evidence that p62 promotes Nrf2 signaling through interacting with Keap1, which blocks VK3-induced apoptosis by inhibiting ROS production in SKOV3/DDP cells.
Paper: p62 Suppressed VK3-induced Oxidative Damage Through Keap1/Nrf2 Pathway In Human Ovarian Cancer Cells. Mei-hui Xia, et al. J Cancer. 2020;11(6):1299-1307. PMC6995367, Figure 7
Pathway figure: P62- Keap1- Nrf2 pathway in ovarian cancer cells with the treatment of VK3
